anaphase-promoting complex
Organism: Homo sapiens
Source: HumanCellMap, localization

Members (11):
- AFG2B, ANAPC1, ANAPC4, ANAPC5, BUB1, CNDP2, EYA4, KLC1, KLC2, KLC4, TTC3